MNXR195711: 2-methyl-branched-chain-acyl-CoA:electron-transfer flavoprotein 2-oxidoreductase

Reaction: (2E)-2-methylbut-2-enoyl-CoA (MNXM1364002) + Reduced electron-transferring flavoprotein (MNXM162270) = (2S)-2-methylbutanoyl-CoA (MNXM1364163) + Electron-transferring flavoprotein (MNXM2228)
Not balanced or not checked.
Compounds:
- (2E)-2-methylbut-2-enoyl-CoA (MNXM1364002; chebi:57337), C26H38N7O17P3S, charge -4, SMILES C/C=C(\C)C(=O)SCCNC(=O)CCNC(=O)[C@H](O)C(C)(C)COP(=O)([O-])OP(=O)([O-])OC[C@H]1O[C@@H](N2C=NC3=C2N=CN=C3N)[C@H](O)[C@@H]1OP(=O)([O-])[O-]
- Reduced electron-transferring flavoprotein (MNXM162270; keggC:C04570)
- (2S)-2-methylbutanoyl-CoA (MNXM1364163; chebi:88166), C26H40N7O17P3S, charge -4, SMILES CC[C@H](C)C(=O)SCCNC(=O)CCNC(=O)[C@H](O)C(C)(C)COP(=O)([O-])OP(=O)([O-])OC[C@H]1O[C@@H](N2C=NC3=C2N=CN=C3N)[C@H](O)[C@@H]1OP(=O)([O-])[O-]
- Electron-transferring flavoprotein (MNXM2228; keggC:C04253)
EC numbers: 1.3.8.5 (short-chain 2-methylacyl-CoA dehydrogenase)

The same reaction in each source database:
- KEGG R03169 (2-methyl-branched-chain-acyl-CoA:electron-transfer flavoprotein 2-oxidoreductase): 2-Methylbutanoyl-CoA + Electron-transferring flavoprotein <=> 2-Methylbut-2-enoyl-CoA + Reduced electron-transferring flavoprotein + H+
- ModelSEED rxn39380 (2-methyl-branched-chain-acyl-CoA:electron-transfer flavoprotein 2-oxidoreductase): 2-Methylbutyryl-CoA + Electron-transferring flavoprotein = H+ + Tiglyl-CoA + Reduced electron-transferring flavoprotein
